# Belumosudil (USAN)
KEGG drug D11815

Properties
  Formula: C26H24N6O2
  Exact mass: 452.1961
  Mol weight: 452.51

Efficacy
  Autoimmune disease treatment, Rho-associated kinase inhibitor

Targets
  ROCK2

Pathways of the targets
  Chemokine signaling pathway (hsa04062)

Classification
  Anatomical Therapeutic Chemical (ATC) classification > L ANTINEOPLASTIC AND IMMUNOMODULATING AGENTS > L04 IMMUNOSUPPRESSANTS > L04A IMMUNOSUPPRESSANTS > L04AA Selective immunosuppressants > L04AA48 Belumosudil
  Target-based classification of drugs > Protein kinases > Serine/threonine kinases > AGC group > ROCK2

Comment
  Treatment of autoimmune diseases
  ATC code: L04AA48
  Chemical structure group: DG03109
  Product (DG03109): D11816<JP/US>

Cross-references
  CAS: 911417-87-3
  PubChem: 405226680
